G cgb00660 in Corynebacterium glutamicum ATCC 13032
Subsystem of iCBG21FR (BioModels MODEL2102050001), a genome-scale metabolic model of Corynebacterium glutamicum ATCC 13032. It holds 5 reactions and 8 genes.

1. Acetolactate synthase, EC 2.2.1.6
   2 Pyruvate + H+ -> CO2 + (S)-2-Acetolactate  (cytosol)
   Genes: lcl_NC_006958_1_prot_WP_006286979_1_1235 or lcl_NC_006958_1_prot_WP_011013388_1_98 or (lcl_NC_006958_1_prot_WP_006286979_1_1235 and lcl_NC_006958_1_prot_WP_011014246_1_1234)

2. 3-isopropylmalate dehydrogenase, EC 1.1.1.85
   3-Carboxy-2-hydroxy-4-methylpentanoate + NAD+ -> NADH + H+ + 3-Carboxy-4-methyl-2-oxopentanoate  (cytosol)
   Genes: lcl_NC_006958_1_prot_WP_011014258_1_1248

3. 3-isopropylmalate dehydratase, EC 4.2.1.33
   3-Carboxy-2-hydroxy-4-methylpentanoate <-> 2-Isopropylmaleate + H2O  (cytosol)
   Genes: lcl_NC_006958_1_prot_WP_011014281_1_1274 and lcl_NC_006958_1_prot_WP_011014282_1_1275

4. 2-isopropylmalate hydratase, EC 4.2.1.33
   2-Isopropylmaleate + H2O <-> 3-Carboxy-3-hydroxy-4-methylpentanoate  (cytosol)
   Genes: lcl_NC_006958_1_prot_WP_011014281_1_1274 and lcl_NC_006958_1_prot_WP_011014282_1_1275

5. Succinyl-CoA synthetase (ADP-forming), EC 6.2.1.5
   ATP + CoA + Succinate <-> Succinyl-CoA + ADP + Phosphate  (cytosol)
   Genes: lcl_NC_006958_1_prot_WP_003863158_1_2444 and lcl_NC_006958_1_prot_WP_011265968_1_2445